DEXTRAN (cpd26850) in ModelSEED biochemistry

formula C54H90O46R2, charge 0; SMILES *OC[C@H]1O[C@H](OC[C@H]2OC(OC[C@H]3O[C@H](OC[C@H]4O[C@H](OC[C@H]5O[C@H](OC[C@H]6O[C@H](O*)[C@H](O)[C@@H](O)[C@@H]6O)[C@H](O)[C@@H](O[C@H]6O[C@H](CO[C@H]7O[C@H](CO)[C@@H](O)[C@H](O)[C@H]7O)[C@@H](O)[C@H](O)[C@H]6O)[C@@H]5O)[C@H](O)[C@@H](O)[C@@H]4O)[C@H](O)[C@@H](O)[C@@H]3O[C@H]3O[C@H](CO)[C@@H](O)[C@H](O)[C@H]3O)[C@H](O)[C@@H](O)[C@@H]2O)[C@H](O)[C@@H](O)[C@@H]1O

Synonyms: DEAE-dextran; a dextran; dextran 40-; dextran 40000-; dextran 70-; dextran 75-; dextran 80-; dextran B 1355-

MetaCyc DEXTRAN

Consumed in:
- H2O + DEXTRAN <=> Dextran-Fragments (rxn17899, EC 3.2.1.11)
- H2O + DEXTRAN <=> alpha-D-Glucose (rxn17903, EC 3.2.1.115)
- H2O + DEXTRAN <=> Glucose (rxn17985, EC 3.2.1.70)
- H2O + DEXTRAN <=> Brachiose (rxn18006, EC 3.2.1.94)
- H2O + DEXTRAN <=> Isomaltosaccharide (rxn18007, EC 3.2.1.95)
- H2O + DEXTRAN <=> D-Glucose (rxn45549, EC 3.2.1.115)